MNXR97208: Deoxycytidine transport via diffusion

Reaction: 2'-deoxycytidine [side 1] = 2'-deoxycytidine [side 2]
Mass and charge balanced. Transport between compartments.
Compounds:
- 2'-deoxycytidine (MNXM704; chebi:15698), C9H13N3O4, charge 0, SMILES NC1=NC(=O)N([C@H]2C[C@H](O)[C@@H](CO)O2)C=C1

The same reaction in each source database:
- BiGG DCYTt (Deoxycytidine transport via diffusion): Deoxycytidine [cytosol] = Deoxycytidine [extracellular]
- BiGG DCYTtex (Deoxycytidine transport via diffusion (extracellular to periplasm)): Deoxycytidine [periplasm] = Deoxycytidine [extracellular]
- BiGG DCYTtm (Deoxycytidine facilated transport in mitochondria): Deoxycytidine [mitochondrion] = Deoxycytidine [cytosol]
- BiGG EX_dcyt_e (Deoxycytidine exchange): Deoxycytidine [model boundary] = Deoxycytidine [extracellular]
- BiGG HMR_8476 (HMR 8476): Deoxycytidine [nucleus] = Deoxycytidine [cytosol]
- Rhea 75695: 2'-deoxycytidine(in) = 2'-deoxycytidine(out)
- ModelSEED rxn08317 (deoxycytidine transport via diffusion (extracellular to periplasm); DCYTtex; EX_dcyt_e; deoxycytidine transport via diffusion): Deoxycytidine [inside] = Deoxycytidine [outside]
- ModelSEED rxn11014 (TRANS-RXNAVI-26458.ce.brachyexp.DEOXYCYTIDINE_DEOXYCYTIDINE; EX_dcyt_e; deoxycytidine transport via diffusion): Deoxycytidine [outside] = Deoxycytidine [inside]
- VMH DCYTt: Deoxycytidine [extracellular] => Deoxycytidine [cytosol]
- VMH DCYTtex: Deoxycytidine [extracellular] => Deoxycytidine [periplasm]
- VMH HMR_8475: Deoxycytidine [cytosol] => Deoxycytidine [mitochondrion]
- VMH HMR_8476: Deoxycytidine [cytosol] => Deoxycytidine [nucleus]
